Caspase-3/GSDME signal pathway as a switch between apoptosis and pyroptosis in cancer
The caspase-3/GSDME signal pathway as a switch between apoptosis and pyroptosis in cancer. Mingxia Jiang, et al. Cell Death Discov. 2020;6:112. PMC7595122, F1

The route includes apoptosis consisting of endogenous and exogenous pathways and the newly discovered caspase-3/GSDME-mediated pyroptosis pathway.

Possible Homo sapiens genes, matched automatically to the figure's text: FADD, BAX, GSDMD, BID, CASP5, CASP4, CASP1, CASP3, CASP9, IL1B, GSDME
